fatty acid oxidation (palmitate)

Organism: Pseudomonas aeruginosa PAO1
Source: PAMDB

Proteins
3-ketoacyl-CoA thiolase (fadA, PA3013); Fatty acid oxidation complex subunit alpha (fadB, PA3014)

Metabolites
Palmityl-CoA; Coenzyme A; NADH; Water; Palmitic acid; (S)-3-Hydroxyhexadecanoyl-CoA; (2E)-Hexadecenoyl-CoA; 3-Oxohexadecanoyl-CoA; Adenosine monophosphate; Hydrogen Ion; Adenosine triphosphate; NAD; Stearoyl-CoA; Acetyl-CoA